Tec-Campos2020 - Azotobacter vinelandii DJ metabolism (BioModels MODEL2204190001): Transport reactions (part 6 of 8)
Organism: Azotobacter vinelandii
802 reactions and 449 genes.

498. DCMP transport via diffusion (extracellular to periplasm) (DCMPtex)
   DCMP [extracellular space] <=> DCMP [periplasm]
   Genes: Avin_09190 or Avin_16650 or Avin_22010 or Avin_26940 or Avin_27200 or Avin_33610 or Avin_41140 or Avin_50210 or Avin_50270 or Avin_51360 or Avin_10930 or Avin_51430 or Avin_51630

499. DGMP transport via diffusion (extracellular to periplasm) (DGMPtex)
   DGMP [extracellular space] <=> DGMP [periplasm]
   Genes: Avin_09190 or Avin_16650 or Avin_22010 or Avin_26940 or Avin_27200 or Avin_33610 or Avin_41140 or Avin_50210 or Avin_50270 or Avin_51360 or Avin_10930 or Avin_51430 or Avin_51630

500. DTMP transport via diffusion (extracellular to periplasm) (DTMPtex)
   DTMP [extracellular space] <=> DTMP [periplasm]
   Genes: Avin_09190 or Avin_16650 or Avin_22010 or Avin_26940 or Avin_27200 or Avin_33610 or Avin_41140 or Avin_50210 or Avin_50270 or Avin_51360 or Avin_10930 or Avin_51430 or Avin_51630

501. GMP transport via diffusion (extracellular to periplasm) (GMPtex)
   GMP [extracellular space] <=> GMP [periplasm]
   Genes: Avin_09190 or Avin_16650 or Avin_22010 or Avin_26940 or Avin_27200 or Avin_33610 or Avin_41140 or Avin_50210 or Avin_50270 or Avin_51360 or Avin_10930 or Avin_51430 or Avin_51630

502. IMP transport via diffusion (extracellular to periplasm) (IMPtex)
   IMP [extracellular space] <=> IMP [periplasm]
   Genes: Avin_09190 or Avin_16650 or Avin_22010 or Avin_26940 or Avin_27200 or Avin_33610 or Avin_41140 or Avin_50210 or Avin_50270 or Avin_51360 or Avin_10930 or Avin_51430 or Avin_51630

503. UMP transport via diffusion (extracellular to periplasm) (UMPtex)
   UMP [extracellular space] <=> UMP [periplasm]
   Genes: Avin_09190 or Avin_16650 or Avin_22010 or Avin_26940 or Avin_27200 or Avin_33610 or Avin_41140 or Avin_50210 or Avin_50270 or Avin_51360 or Avin_10930 or Avin_51430 or Avin_51630

504. D-glucose 1-phosphate transport via diffusion (G1Ptex)
   D-Glucose 1-phosphate [extracellular space] <=> D-Glucose 1-phosphate [periplasm]
   Genes: Avin_09190 or Avin_16650 or Avin_22010 or Avin_26940 or Avin_27200 or Avin_33610 or Avin_41140 or Avin_50210 or Avin_50270 or Avin_51360 or Avin_10930 or Avin_51430 or Avin_51630

505. Copper transport out via proton antiport (CUt3)
   H+ [extracellular space] + Cu+ [cytosol] => H+ [cytosol] + Cu+ [extracellular space]

506. Shikimate transport via diffusion (extracellular to periplasm) (SKMtex)
   Shikimate [extracellular space] <=> Shikimate [periplasm]
   Genes: Avin_09190 or Avin_16650 or Avin_22010 or Avin_26940 or Avin_27200 or Avin_33610 or Avin_41140 or Avin_50210 or Avin_50270 or Avin_51360 or Avin_10930 or Avin_51430 or Avin_51630

507. Shikimate transport in via proton symport (periplasm) (SKMt2pp)
   H+ [periplasm] + Shikimate [periplasm] => H+ [cytosol] + Shikimate [cytosol]
   Genes: Avin_03770 or Avin_05800 or Avin_05840 or Avin_07080 or Avin_07690 or Avin_16310 or Avin_16360 or Avin_17740 or Avin_21230 or Avin_22510 or Avin_25090 or Avin_25970 or Avin_26820 or Avin_32660 or Avin_32890 or Avin_33770 or Avin_34670 or Avin_35500 or Avin_35770 or Avin_35870 or Avin_35900 or Avin_38000 or Avin_39950 or Avin_42320 or Avin_45070 or Avin_45180 or Avin_46710 or Avin_48020 or Avin_49260 or Avin_49890 or Avin_51110 or Avin_51290

508. Manganese (Mn+2) transport via diffusion (extracellular to periplasm) (MNtex)
   Manganese [extracellular space] <=> Manganese [periplasm]
   Genes: Avin_09190 or Avin_16650 or Avin_22010 or Avin_26940 or Avin_27200 or Avin_33610 or Avin_41140 or Avin_50210 or Avin_50270 or Avin_51360 or Avin_10930 or Avin_51430 or Avin_51630

509. Manganese (Mn+2) transport in via proton symport (periplasm) (MNt2pp)
   H+ [periplasm] + Manganese [periplasm] => H+ [cytosol] + Manganese [cytosol]
   Genes: Avin_35070

510. Manganese (Mn+2) transport out via proton antiport (periplasm) (MN2t3pp)
   Manganese [cytosol] + H+ [periplasm] => H+ [cytosol] + Manganese [periplasm]
   Genes: Avin_09970

511. Manganese transport in via permease (no H+) (MN2tipp)
   Manganese [cytosol] => Manganese [periplasm]
   Genes: Avin_44920 or Avin_22930

512. D-galactose 1-phosphate transport via diffusion (extracellular to periplasm) (GAL1Ptex)
   Alpha-D-Galactose 1-phosphate [extracellular space] <=> Alpha-D-Galactose 1-phosphate [periplasm]
   Genes: Avin_09190 or Avin_16650 or Avin_22010 or Avin_26940 or Avin_27200 or Avin_33610 or Avin_41140 or Avin_50210 or Avin_50270 or Avin_51360 or Avin_10930 or Avin_51430 or Avin_51630

513. Superoxide anion transport via diffusion (extracellular to periplasm) (O2Stex)
   Superoxide anion [extracellular space] <=> Superoxide anion [periplasm]
   Genes: Avin_09190 or Avin_16650 or Avin_22010 or Avin_26940 or Avin_27200 or Avin_33610 or Avin_41140 or Avin_50210 or Avin_50270 or Avin_51360 or Avin_10930 or Avin_51430 or Avin_51630

514. L-homoserineserine efflux via proton symport (HOMt2pp)
   H+ [periplasm] + L-Homoserine [cytosol] => H+ [cytosol] + L-Homoserine [periplasm]
   Genes: Avin_10850 or Avin_29710 or Avin_38630 or Avin_39760 or Avin_46360 or Avin_48150

515. SO2 transport via diffusion (extracellular to periplasm) (SO2tex)
   Sulfur dioxide [extracellular space] <=> Sulfur dioxide [periplasm]
   Genes: Avin_09190 or Avin_16650 or Avin_22010 or Avin_26940 or Avin_27200 or Avin_33610 or Avin_41140 or Avin_50210 or Avin_50270 or Avin_51360 or Avin_10930 or Avin_51430 or Avin_51630

516. SO2 transport via diffusion (periplasm) (SO2tpp)
   Sulfur dioxide [periplasm] <=> Sulfur dioxide [cytosol]

517. O-Acetyl-L-serine export via facilitated transport (ACSERtpp)
   O-Acetyl-L-serine [cytosol] => O-Acetyl-L-serine [periplasm]
   Genes: Avin_10660 or Avin_34530 or Avin_42750

518. O-Acetyl-L-serine transport via diffusion (extracellular to periplasm) (ACSERtex)
   O-Acetyl-L-serine [extracellular space] <=> O-Acetyl-L-serine [periplasm]
   Genes: Avin_10660 or Avin_34530 or Avin_42750

519. 2-Acyl-sn-glycero-3-phosphoethanolamine (n-C12:0) transporter via facilitated diffusion (periplasm) (2AGPE120tipp)
   2-Acyl-sn-glycero-3-phosphoethanolamine (n-C12:0) [periplasm] => 2-Acyl-sn-glycero-3-phosphoethanolamine (n-C12:0) [cytosol]
   Genes: Avin_01330

520. 2-Acyl-sn-glycero-3-phosphatidate (n-C12:0) transporter via facilitated diffusion (periplasm) (2AGPA120tipp)
   2-dodecanoyl-sn-glycerol 3-phosphate [periplasm] => 2-dodecanoyl-sn-glycerol 3-phosphate [cytosol]
   Genes: Avin_01330

521. 2-Acyl-sn-glycero-3-phosphoglycerol (n-C18:0) transporter via facilitated diffusion (periplasm) (2AGPG180tipp)
   2-Acyl-sn-glycero-3-phosphoglycerol (n-C18:0) [periplasm] => 2-Acyl-sn-glycero-3-phosphoglycerol (n-C18:0) [cytosol]
   Genes: Avin_01330

522. D-alanyl-D-alanine (DalaDala) transport via diffusion (extracellular to periplasm) (ALAALAtex)
   D-Alanyl-D-alanine [extracellular space] <=> D-Alanyl-D-alanine [periplasm]
   Genes: Avin_09190 or Avin_16650 or Avin_22010 or Avin_26940 or Avin_27200 or Avin_33610 or Avin_41140 or Avin_50210 or Avin_50270 or Avin_51360 or Avin_10930 or Avin_51430 or Avin_51630

523. D-alanyl-D-alanine (DalaDala) transport via ABC system (periplasm) (ALAALAabcpp)
   D-Alanyl-D-alanine [periplasm] + ATP [cytosol] + H2O [cytosol] => H+ [cytosol] + ADP [cytosol] + Phosphate [cytosol] + D-Alanyl-D-alanine [cytosol]
   Genes: Avin_12520 and (Avin_12510 or Avin_12500 or Avin_24420) and (Avin_12490 or Avin_12480)

524. Malate transport via diffusion (extracellular to periplasm) (MALtex)
   L-Malate [extracellular space] <=> L-Malate [periplasm]
   Genes: Avin_09190 or Avin_16650 or Avin_22010 or Avin_26940 or Avin_27200 or Avin_33610 or Avin_41140 or Avin_50210 or Avin_50270 or Avin_51360 or Avin_10930 or Avin_51430 or Avin_51630

525. Malate transport via proton symport (2 H) (periplasm) (MALt2_2pp)
   2 H+ [periplasm] + L-Malate [periplasm] => 2 H+ [cytosol] + L-Malate [cytosol]
   Genes: Avin_09460 or Avin_31210 or Avin_33260

526. Nitrate transport via diffusion (extracellular to periplasm) (NO3tex)
   Nitrate [extracellular space] <=> Nitrate [periplasm]
   Genes: Avin_09190 or Avin_16650 or Avin_22010 or Avin_26940 or Avin_27200 or Avin_33610 or Avin_41140 or Avin_50210 or Avin_50270 or Avin_51360 or Avin_10930 or Avin_51430 or Avin_51630

527. Nitrate reductase (Ubiquinol-8) (NO3R1bpp)
   Ubiquinol-8 [cytosol] + Nitrate [periplasm] => H2O [periplasm] + Nitrite [periplasm] + Ubiquinone-8 [cytosol]
   Genes: Avin_23220

528. Tetradecenoate transport via facilitated irreversible diffusion (extracellular to periplasm) (TTDCEAtexi)
   Tetradecenoate (n-C14:1) [extracellular space] => Tetradecenoate (n-C14:1) [periplasm]

529. Fatty-acid-CoA ligase (tetradecenoate transport via vectoral Co-A coupling) (FACOAL141t2pp)
   H+ [periplasm] + ATP [cytosol] + Tetradecenoate (n-C14:1) [periplasm] + CoA [cytosol] => H+ [cytosol] + Tetradecenoyl-CoA (n-C14:1CoA) [cytosol] + Diphosphate [cytosol] + AMP [cytosol]
   Genes: Avin_30140

530. Hexadecenoate transport via facilitated irreversible diffusion (extracellular to periplasm) (HDCEAtexi)
   Hexadecenoate (n-C16:1) [extracellular space] => Hexadecenoate (n-C16:1) [periplasm]

531. Fatty-acid-CoA ligase (hexadecenoate transport via vectoral Co-A coupling) (FACOAL161t2pp)
   H+ [periplasm] + ATP [cytosol] + CoA [cytosol] + Hexadecenoate (n-C16:1) [periplasm] => H+ [cytosol] + Hexadecenoyl-CoA (n-C16:1CoA) [cytosol] + Diphosphate [cytosol] + AMP [cytosol]
   Genes: Avin_30140

532. 2-Acyl-sn-glycero-3-phosphoglycerol (n-C14:0) transporter via facilitated diffusion (periplasm) (2AGPG140tipp)
   2-Acyl-sn-glycero-3-phosphoglycerol (n-C14:0) [periplasm] => 2-Acyl-sn-glycero-3-phosphoglycerol (n-C14:0) [cytosol]
   Genes: Avin_01330

533. 2-Acyl-sn-glycero-3-phosphoglycerol (n-C16:0) transporter via facilitated diffusion (periplasm) (2AGPG160tipp)
   2-Acyl-sn-glycero-3-phosphoglycerol (n-C16:0) [periplasm] => 2-Acyl-sn-glycero-3-phosphoglycerol (n-C16:0) [cytosol]
   Genes: Avin_01330

534. 2-Acyl-sn-glycero-3-phosphoglycerol (n-C14:1) transporter via facilitated diffusion (periplasm) (2AGPG141tipp)
   2-Acyl-sn-glycero-3-phosphoglycerol (n-C14:1) [periplasm] => 2-Acyl-sn-glycero-3-phosphoglycerol (n-C14:1) [cytosol]
   Genes: Avin_01330

535. 2-Acyl-sn-glycero-3-phosphoglycerol (n-C16:1) transporter via facilitated diffusion (periplasm) (2AGPG161tipp)
   2-Acyl-sn-glycero-3-phosphoglycerol (n-C16:1) [periplasm] => 2-Acyl-sn-glycero-3-phosphoglycerol (n-C16:1) [cytosol]
   Genes: Avin_01330

536. 2-Acyl-sn-glycero-3-phosphoglycerol (n-C18:1) transporter via facilitated diffusion (periplasm) (2AGPG181tipp)
   2-Acyl-sn-glycero-3-phosphoglycerol (n-C18:1) [periplasm] => 2-Acyl-sn-glycero-3-phosphoglycerol (n-C18:1) [cytosol]
   Genes: Avin_01330

537. Phosphatidylglycerol transport via ABC system (n-C16:1, periplasm) (PG161abcpp)
   Phosphatidylglycerol (dihexadec-9-enoyl, n-C16:1) [cytosol] + ATP [cytosol] + H2O [cytosol] => H+ [cytosol] + ADP [cytosol] + Phosphate [cytosol] + Phosphatidylglycerol (dihexadec-9-enoyl, n-C16:1) [periplasm]
   Genes: Avin_44710

538. Phosphatidylglycerophosphate transport via ABC system (n-C12:0, periplasm) (PGP120abcpp)
   ATP [cytosol] + H2O [cytosol] + Phosphatidylglycerophosphate (didodecanoyl, n-C12:0) [cytosol] => H+ [cytosol] + ADP [cytosol] + Phosphate [cytosol] + Phosphatidylglycerophosphate (didodecanoyl, n-C12:0) [periplasm]
   Genes: Avin_44710

539. Phosphatidylglycerophosphate transport via ABC system (n-C16:1, periplasm) (PGP161abcpp)
   ATP [cytosol] + Phosphatidylglycerophosphate (dihexadec-9-enoyl, n-C16:1) [cytosol] + H2O [cytosol] => H+ [cytosol] + ADP [cytosol] + Phosphate [cytosol] + Phosphatidylglycerophosphate (dihexadec-9-enoyl, n-C16:1) [periplasm]
   Genes: Avin_44710

540. Phosphatidylglycerophosphate transport via ABC system (n-C18:1, periplasm) (PGP181abcpp)
   ATP [cytosol] + H2O [cytosol] + Phosphatidylglycerophosphate (dioctadec-11-enoyl, n-C18:1) [cytosol] => H+ [cytosol] + ADP [cytosol] + Phosphate [cytosol] + Phosphatidylglycerophosphate (dioctadec-11-enoyl, n-C18:1) [periplasm]
   Genes: Avin_44710

541. Phosphatidate transport via ABC system (n-C12:0, periplasm) (PA120abcpp)
   ATP [cytosol] + H2O [cytosol] + 1,2-didodecanoyl-sn-glycerol 3-phosphate [cytosol] => H+ [cytosol] + ADP [cytosol] + Phosphate [cytosol] + 1,2-didodecanoyl-sn-glycerol 3-phosphate [periplasm]
   Genes: Avin_44710

542. Phosphatidate transport via ABC system (n-C16:0, periplasm) (PA160abcpp)
   1,2-dihexadecanoyl-sn-glycerol 3-phosphate [cytosol] + ATP [cytosol] + H2O [cytosol] => H+ [cytosol] + ADP [cytosol] + Phosphate [cytosol] + 1,2-dihexadecanoyl-sn-glycerol 3-phosphate [periplasm]
   Genes: Avin_44710

543. Phosphatidate transport via ABC system (n-C18:1, periplasm) (PA181abcpp)
   1,2-dioctadec-11-enoyl-sn-glycerol 3-phosphate [cytosol] + ATP [cytosol] + H2O [cytosol] => H+ [cytosol] + ADP [cytosol] + Phosphate [cytosol] + 1,2-dioctadec-11-enoyl-sn-glycerol 3-phosphate [periplasm]
   Genes: Avin_44710

544. 1,2 diacylglycerol transport via flipping (periplasm to cytoplasm, n-C14:1) (12DGR141tipp)
   1,2-Diacyl-sn-glycerol (ditetradec-7-enoyl, n-C14:1) [periplasm] => 1,2-Diacyl-sn-glycerol (ditetradec-7-enoyl, n-C14:1) [cytosol]

545. Phosphatidylglycerol transport via ABC system (n-C16:0, periplasm) (PG160abcpp)
   ATP [cytosol] + Phosphatidylglycerol (dihexadecanoyl, n-C16:0) [cytosol] + H2O [cytosol] => H+ [cytosol] + ADP [cytosol] + Phosphate [cytosol] + Phosphatidylglycerol (dihexadecanoyl, n-C16:0) [periplasm]
   Genes: Avin_44710

546. Phosphatidylglycerophosphate transport via ABC system (n-C14:0, periplasm) (PGP140abcpp)
   ATP [cytosol] + Phosphatidylglycerophosphate (ditetradecanoyl, n-C14:0) [cytosol] + H2O [cytosol] => H+ [cytosol] + ADP [cytosol] + Phosphate [cytosol] + Phosphatidylglycerophosphate (ditetradecanoyl, n-C14:0) [periplasm]
   Genes: Avin_44710

547. Fe(III)hydroxamate unloaded secretion (FE3HOXUtex)
   H+ [periplasm] + Fe(III)hydoxamate, unloaded [cytosol] => H+ [cytosol] + Fe(III)hydoxamate, unloaded [periplasm]

548. Fe(III)hydroxamate unloaded secretion (extracellular) (FE3HOXUtpp)
   H+ [periplasm] + Fe(III)hydoxamate, unloaded [periplasm] => H+ [cytosol] + Fe(III)hydoxamate, unloaded [extracellular space]

549. D-glucosamine transport via PEP:Pyr PTS (periplasm) (GAMptspp)
   Phosphoenolpyruvate [cytosol] + D-Glucosamine [periplasm] => D-Glucosamine 6-phosphate [cytosol] + Pyruvate [cytosol]
   Genes: Avin_12750 and Avin_12190 and Avin_12210 and Avin_12770

550. Guanosine transport via diffusion (extracellular to periplasm) (GSNtex)
   Guanosine [extracellular space] <=> Guanosine [periplasm]
   Genes: Avin_09190 or Avin_16650 or Avin_22010 or Avin_26940 or Avin_27200 or Avin_33610 or Avin_41140 or Avin_50210 or Avin_50270 or Avin_51360 or Avin_10930 or Avin_51430 or Avin_51630

551. Formate transport via diffusion (extracellular to periplasm) (FORtex)
   Formate [extracellular space] <=> Formate [periplasm]
   Genes: Avin_09190 or Avin_16650 or Avin_22010 or Avin_26940 or Avin_27200 or Avin_33610 or Avin_41140 or Avin_50210 or Avin_50270 or Avin_51360 or Avin_10930 or Avin_51430 or Avin_51630

552. Formate transport via proton symport (uptake only, periplasm) (FORt2pp)
   H+ [periplasm] + Formate [periplasm] => H+ [cytosol] + Formate [cytosol]
   Genes: Avin_51090

553. Formate dehydrogenase (quinone-8) (periplasm) (FDH4pp)
   2 H+ [cytosol] + Ubiquinone-8 [cytosol] + Formate [periplasm] => H+ [periplasm] + Ubiquinol-8 [cytosol] + CO2 [periplasm]
   Genes: (Avin_03820 and Avin_03810 and Avin_03830) or (Avin_03810 and Avin_03830 and Avin_03820)

554. Formate dehydrogenase (quinone-8) (periplasm) (FDH4pp_1), EC 1.2.2.1
   2 H+ [cytosol] + Ubiquinone-8 [cytosol] + Formate [periplasm] => H+ [periplasm] + Ubiquinol-8 [cytosol] + CO2 [cytosol]
   Genes: Avin_03830 and Avin_03810 and Avin_03820

555. Ribose transport via diffusion (extracellular to periplasm) (RIBtex)
   D-Ribose [extracellular space] <=> D-Ribose [periplasm]
   Genes: Avin_09190 or Avin_16650 or Avin_22010 or Avin_26940 or Avin_27200 or Avin_33610 or Avin_41140 or Avin_50210 or Avin_50270 or Avin_51360 or Avin_10930 or Avin_51430 or Avin_51630

556. D-ribose transport via ABC system (periplasm) (RIBabcpp), EC 3.6.3.17
   ATP [cytosol] + D-Ribose [periplasm] + H2O [cytosol] => H+ [cytosol] + D-Ribose [cytosol] + ADP [cytosol] + Phosphate [cytosol]
   Genes: (Avin_04030 or Avin_37920 or Avin_49230 or Avin_50320) and (Avin_22090 or Avin_50300) and (Avin_22100 or Avin_50310)

557. Thiamine transport via diffusion (extracellular to periplasm) (THMtex)
   Thiamin [extracellular space] <=> Thiamin [periplasm]
   Genes: Avin_09190 or Avin_16650 or Avin_22010 or Avin_26940 or Avin_27200 or Avin_33610 or Avin_41140 or Avin_50210 or Avin_50270 or Avin_51360 or Avin_10930 or Avin_51430 or Avin_51630

558. Thiamine transport via ABC system (periplasm) (THMabcpp)
   ATP [cytosol] + H2O [cytosol] + Thiamin [periplasm] => H+ [cytosol] + ADP [cytosol] + Phosphate [cytosol] + Thiamin [cytosol]
   Genes: Avin_08090 or Avin_21610 or Avin_21980

559. L-xylulose transport via diffusion (extracellular to periplasm) (XYLUtex)
   L-Xylulose [extracellular space] <=> L-Xylulose [periplasm]
   Genes: Avin_09190 or Avin_16650 or Avin_22010 or Avin_26940 or Avin_27200 or Avin_33610 or Avin_41140 or Avin_50210 or Avin_50270 or Avin_51360 or Avin_10930 or Avin_51430 or Avin_51630

560. L-xylulose transport in via proton symport (periplasm) (XYLUt2pp)
   H+ [periplasm] + L-Xylulose [periplasm] => H+ [cytosol] + L-Xylulose [cytosol]
   Genes: Avin_03630 or Avin_03640 or Avin_03650 or Avin_36100

561. Allose transport via diffusion (extracellular to periplasm) (ALLtex)
   D-Allose [extracellular space] <=> D-Allose [periplasm]
   Genes: Avin_09190 or Avin_16650 or Avin_22010 or Avin_26940 or Avin_27200 or Avin_33610 or Avin_41140 or Avin_50210 or Avin_50270 or Avin_51360 or Avin_10930 or Avin_51430 or Avin_51630

562. D-allose transport via ABC system (periplasm) (ALLabcpp)
   D-Allose [periplasm] + ATP [cytosol] + H2O [cytosol] => H+ [cytosol] + D-Allose [cytosol] + ADP [cytosol] + Phosphate [cytosol]
   Genes: (Avin_50310 or Avin_22100) and (Avin_22090 or Avin_50300) and (Avin_04030 or Avin_37920 or Avin_49230 or Avin_50320 or Avin_51630)

563. Dihydroxyphenylacetaldehyde transport via diffusion (extracellular to periplasm) (34dhpactex)
   3,4-Dihydroxyphenylacetaldehyde [extracellular space] <=> 3,4-Dihydroxyphenylacetaldehyde [periplasm]
   Genes: Avin_09190 or Avin_16650 or Avin_22010 or Avin_26940 or Avin_27200 or Avin_33610 or Avin_41140 or Avin_50210 or Avin_50270 or Avin_51360 or Avin_10930 or Avin_51430 or Avin_51630

564. Maltohexaose transport via diffusion (extracellular to periplasm) irreversible (MALTHXtexi)
   Maltohexaose [extracellular space] => Maltohexaose [periplasm]
   Genes: Avin_51430 or Avin_51630

565. Maltohexaose transport via ABC system (periplasm) (MALTHXabcpp)
   ATP [cytosol] + H2O [cytosol] + Maltohexaose [periplasm] => H+ [cytosol] + ADP [cytosol] + Phosphate [cytosol] + Maltohexaose [cytosol]
   Genes: (Avin_08090 or Avin_22550 or Avin_31130 or Avin_44540) and (Avin_21350 or Avin_29280)

566. Ferric 2,3-dihydroxybenzoylserine transport via ton system (extracellular) (FE3DHBZStonex)
   H+ [periplasm] + Ferric 2,3-dihydroxybenzoylserine [extracellular space] => H+ [cytosol] + Ferric 2,3-dihydroxybenzoylserine [periplasm]
   Genes: (Avin_22630 and Avin_08080 and Avin_10620 and Avin_10630) or Avin_21710 or Avin_21840 or Avin_37010 or Avin_37020 or Avin_08080 or Avin_05000 or Avin_04960 or Avin_03160 or Avin_50330 or Avin_50330 or Avin_50340 or Avin_50350

567. 2,3-diaminopropionate transport via diffusion (23DAPPAtex)
   2,3-diaminopropionate [extracellular space] <=> 2,3-diaminopropionate [periplasm]
   Genes: Avin_09190 or Avin_16650 or Avin_22010 or Avin_26940 or Avin_27200 or Avin_33610 or Avin_41140 or Avin_50210 or Avin_50270 or Avin_51360 or Avin_10930 or Avin_51430 or Avin_51630

568. 2,3-diaminopropionate transport in via proton symport (23DAPPAt2pp)
   H+ [periplasm] + 2,3-diaminopropionate [periplasm] => H+ [cytosol] + 2,3-diaminopropionate [cytosol]

569. Ferroxamine transport via ton system (extracellular) (FEOXAMtonex)
   H+ [periplasm] + Generic ferrioxamine-Fe-III [extracellular space] => H+ [cytosol] + Generic ferrioxamine-Fe-III [periplasm]
   Genes: (Avin_22630 and Avin_08080 and Avin_10620 and Avin_10630) or Avin_21710 or Avin_21840 or Avin_37010 or Avin_37020 or Avin_08080 or Avin_05000 or Avin_04960 or Avin_03160 or Avin_50330 or Avin_50330 or Avin_50340 or Avin_50350

570. Ferroxamine transport via ABC system (periplasm) (FEOXAMabcpp)
   ATP [cytosol] + H2O [cytosol] + Generic ferrioxamine-Fe-III [periplasm] => H+ [cytosol] + ADP [cytosol] + Phosphate [cytosol] + Generic ferrioxamine-Fe-III [cytosol]
   Genes: Avin_50340 and Avin_50350 and Avin_50330

571. L-phenylalanine reversible transport via proton symport (periplasm) (PHEt2rpp)
   H+ [periplasm] + L-Phenylalanine [periplasm] <=> H+ [cytosol] + L-Phenylalanine [cytosol]
   Genes: Avin_24430 or Avin_29670

572. Murein polymerizing transglycosylase (MPTG)
   2 Undecaprenyl-diphospho-N-acetylmuramoyl-(N-acetylglucosamine)-L-ala-D-glu-meso-2,6-diaminopimeloyl-D-ala-D-ala [cytosol] => 2 H+ [cytosol] + Two linked disacharide pentapeptide murein units (uncrosslinked, middle of chain) [periplasm] + 2 Undecaprenyl diphosphate [cytosol]

573. Murein polymerizing transglycosylase 2 (three linked units) (MPTG2)
   Two linked disacharide pentapeptide murein units (uncrosslinked, middle of chain) [periplasm] + Undecaprenyl-diphospho-N-acetylmuramoyl-(N-acetylglucosamine)-L-ala-D-glu-meso-2,6-diaminopimeloyl-D-ala-D-ala [cytosol] => H+ [cytosol] + Undecaprenyl diphosphate [cytosol] + Three linked disacharide pentapeptide murein units (uncrosslinked, middle of chain) [periplasm]

574. KDO(2)-lipid IV A transport via ABC system (periplasm) (K2L4Aabcpp)
   ATP [cytosol] + H2O [cytosol] + KDO(2)-lipid IV(A) [cytosol] => H+ [cytosol] + ADP [cytosol] + Phosphate [cytosol] + KDO(2)-lipid IV(A) [periplasm]
   Genes: Avin_44710

575. KDO(2)-lipid IV A transport via ABC system (periplasm to extracellular) (K2L4Aabctex)
   ATP [cytosol] + KDO(2)-lipid IV(A) [periplasm] + H2O [cytosol] => H+ [cytosol] + ADP [cytosol] + Phosphate [cytosol] + KDO(2)-lipid IV(A) [extracellular space]
   Genes: Avin_08990 and Avin_11670 and Avin_11680 and Avin_12800 and Avin_12810 and Avin_12820 and Avin_46800

576. Mercury (Hg+2) transport out via proton antiport (periplasm) (HG2t3pp)
   H+ [periplasm] + Mercury charged 2 [cytosol] => H+ [cytosol] + Mercury charged 2 [periplasm]
   Genes: Avin_09970

577. Myo-inositol phosphate transport via diffusion (extracellular to periplasm) (MINOHPtexi)
   Myo-Inositol hexakisphosphate [extracellular space] => Myo-Inositol hexakisphosphate [periplasm]

578. Core oligosaccharide lipid A transport via ABC system (periplasm) (COLIPAabcpp)
   ATP [cytosol] + H2O [cytosol] + Core oligosaccharide lipid A [cytosol] => H+ [cytosol] + ADP [cytosol] + Phosphate [cytosol] + Core oligosaccharide lipid A [periplasm]
   Genes: Avin_44710

579. Core oligosaccharide lipid A transport via ABC system (periplasm to extracellular) (COLIPAabctex)
   ATP [cytosol] + Core oligosaccharide lipid A [periplasm] + H2O [cytosol] => H+ [cytosol] + ADP [cytosol] + Phosphate [cytosol] + Core oligosaccharide lipid A [extracellular space]
   Genes: Avin_08990 and Avin_11670 and Avin_11680 and Avin_12800 and Avin_12810 and Avin_12820 and Avin_46800

580. Propanal transport via diffusion (extracellular to periplasm) (PPALtex)
   Propanal [extracellular space] <=> Propanal [periplasm]
   Genes: Avin_38710 or Avin_47430 or Avin_07940

581. Propanal transport via channel (periplasm) (PPALtpp)
   Propanal [cytosol] <=> Propanal [periplasm]
   Genes: Avin_38710 or Avin_47430 or Avin_07940

582. Calcium (Ca+2) transport via diffusion (extracellular to periplasm) (CA2tex), EC 3.6.3.8
   Calcium [extracellular space] <=> Calcium [periplasm]
   Genes: Avin_09190 or Avin_16650 or Avin_22010 or Avin_26940 or Avin_27200 or Avin_33610 or Avin_41140 or Avin_50210 or Avin_50270 or Avin_51360 or Avin_10930 or Avin_51430 or Avin_51630

583. Calcium / sodium antiporter (1:1) (CAt6pp)
   Sodium [periplasm] + Calcium [cytosol] <=> Calcium [periplasm] + Sodium [cytosol]
   Genes: Avin_12590

584. (R)-Propane-1,2-diol transport via diffusion (extracellular to periplasm) (12PPDRtex)
   (R)-Propane-1,2-diol [extracellular space] <=> (R)-Propane-1,2-diol [periplasm]
   Genes: Avin_09190 or Avin_16650 or Avin_22010 or Avin_26940 or Avin_27200 or Avin_33610 or Avin_41140 or Avin_50210 or Avin_50270 or Avin_51360 or Avin_10930 or Avin_51430 or Avin_51630

585. (R)-Propane-1,2-diol facilitated transport (periplasm) (12PPDRtpp)
   (R)-Propane-1,2-diol [periplasm] <=> (R)-Propane-1,2-diol [cytosol]

586. Fructose 6-phosphate transport via diffusion (extracellular to periplasm) (F6Ptex)
   D-Fructose 6-phosphate [extracellular space] <=> D-Fructose 6-phosphate [periplasm]
   Genes: Avin_09190 or Avin_16650 or Avin_22010 or Avin_26940 or Avin_27200 or Avin_33610 or Avin_41140 or Avin_50210 or Avin_50270 or Avin_51360 or Avin_10930 or Avin_51430 or Avin_51630

587. Fructose-6-phosphate transport via phosphate antiport (periplasm) (F6Pt6_2pp)
   2 Phosphate [cytosol] + D-Fructose 6-phosphate [periplasm] => D-Fructose 6-phosphate [cytosol] + 2 Phosphate [periplasm]
   Genes: Avin_51290

588. D-glucosamine 6-phosphate transport via diffusion (extracellular to periplasm) (GAMAN6Ptex)
   D-Glucosamine 6-phosphate [extracellular space] <=> D-Glucosamine 6-phosphate [periplasm]
   Genes: Avin_09190 or Avin_16650 or Avin_22010 or Avin_26940 or Avin_27200 or Avin_33610 or Avin_41140 or Avin_50210 or Avin_50270 or Avin_51360 or Avin_10930 or Avin_51430 or Avin_51630

589. D-Glucosamine 6-phosphate transport via phosphate antiport (periplasm) (GAM6Pt6_2pp)
   2 Phosphate [cytosol] + D-Glucosamine 6-phosphate [periplasm] => D-Glucosamine 6-phosphate [cytosol] + 2 Phosphate [periplasm]
   Genes: Avin_51290

590. L-Prolinylglycine transport via diffusion (extracellular to periplasm) (PROGLYtex)
   L-Prolinylglycine [extracellular space] <=> L-Prolinylglycine [periplasm]
   Genes: Avin_09190 or Avin_16650 or Avin_22010 or Avin_26940 or Avin_27200 or Avin_33610 or Avin_41140 or Avin_50210 or Avin_50270 or Avin_51360 or Avin_10930 or Avin_51430 or Avin_51630

591. L-Prolinylglycine (Pro-Gly) transport via ABC system (periplasm) (PROGLYabcpp)
   ATP [cytosol] + L-Prolinylglycine [periplasm] + H2O [cytosol] => H+ [cytosol] + L-Prolinylglycine [cytosol] + ADP [cytosol] + Phosphate [cytosol]
   Genes: Avin_12520 or (Avin_48060 and Avin_12500 and Avin_12480) or Avin_18700 or Avin_24410 or (Avin_29680 and Avin_12480) or Avin_12490 or (Avin_29680 and Avin_12510)

592. 1,2 diacylglycerol transport via flipping (periplasm to cytoplasm, n-C14:0) (12DGR140tipp)
   1,2-Diacyl-sn-glycerol (ditetradecanoyl, n-C14:0) [periplasm] => 1,2-Diacyl-sn-glycerol (ditetradecanoyl, n-C14:0) [cytosol]

593. 1,2 diacylglycerol transport via flipping (periplasm to cytoplasm, n-C16:0) (12DGR160tipp)
   1,2-Diacyl-sn-glycerol (dihexadecanoyl, n-C16:0) [periplasm] => 1,2-Diacyl-sn-glycerol (dihexadecanoyl, n-C16:0) [cytosol]

594. 1,2 diacylglycerol transport via flipping (periplasm to cytoplasm, n-C18:0) (12DGR180tipp)
   1,2-Diacyl-sn-glycerol (dioctadecanoyl, n-C18:0) [periplasm] => 1,2-Diacyl-sn-glycerol (dioctadecanoyl, n-C18:0) [cytosol]

595. Phosphatidylethanolamine transport via ABC system (n-C14:1, periplasm) (PE141abcpp)
   ATP [cytosol] + Phosphatidylethanolamine (ditetradec-7-enoyl, n-C14:1) [cytosol] + H2O [cytosol] => H+ [cytosol] + ADP [cytosol] + Phosphate [cytosol] + Phosphatidylethanolamine (ditetradec-7-enoyl, n-C14:1) [periplasm]
   Genes: Avin_44710